Organism: Homo sapiens
Source: TRRUST v2
Content: regulatory links found by sentence-based text mining and checked by hand

Activated targets (73):
- FOS (Fos proto-oncogene, AP-1 transcription factor subunit): PMID 12600988, 14737107, 17204573
- CCL2 (C-C motif chemokine ligand 2): PMID 24429361
- MUC4 (mucin 4, cell surface associated): PMID 18573283, 15485908
- IL21 (interleukin 21): PMID 18209077
- DNMT1 (DNA methyltransferase 1): PMID 16861352, 21944426, 19887607, 23604529
- EGFR (epidermal growth factor receptor): PMID 21590492, 23504318
- CRP (C-reactive protein): PMID 12667216, 20978825, 23361365, 18292576
- JUNB (JunB proto-oncogene, AP-1 transcription factor subunit): PMID 17204573
- BIRC5 (baculoviral IAP repeat containing 5): PMID 15184887, 16651438, 17880940, 19284568, 19880237, 15469392, 20826784, 21344490
- SOCS1 (suppressor of cytokine signaling 1): PMID 14630083, 20003295, 20357037
- PIAS3 (protein inhibitor of activated STAT 3): PMID 14630083
- F2R (coagulation factor II thrombin receptor): PMID 23504318
- OPRM1 (opioid receptor mu 1): PMID 15448191
- CFB (complement factor B): PMID 22169226
- TIMP1 (TIMP metallopeptidase inhibitor 1): PMID 15161657, 11918744, 15920698
- IL2 (interleukin 2): PMID 18550668
- AKAP12 (A-kinase anchoring protein 12): PMID 22584896
- HGF (hepatocyte growth factor): PMID 12168776, 23954444
- ESR2 (estrogen receptor 2): PMID 21546410
- CCL11 (C-C motif chemokine ligand 11): PMID 19265112, 20169197
- HIF1A (hypoxia inducible factor 1 subunit alpha): PMID 17597020, 18644974, 19265129, 23991099
- ETV6 (ETS variant transcription factor 6): PMID 15229229
- CDKN1A (cyclin dependent kinase inhibitor 1A): PMID 10023678, 15286705, 16923815, 18320073, 20654581
- SHH (sonic hedgehog signaling molecule): PMID 22554932
- HSPA4 (heat shock protein family A (Hsp70) member 4): PMID 19754877
- CDK4 (cyclin dependent kinase 4): PMID 22218594
- GFAP (glial fibrillary acidic protein): PMID 21833841, 11740937
- TERT (telomerase reverse transcriptase): PMID 20171193, 23158658
- MUC1 (mucin 1, cell surface associated): PMID 17151127, 19578748, 21325207
- FGG (fibrinogen gamma chain): PMID 11460505
- SALL4 (spalt like transcription factor 4): PMID 19151334
- CD46 (CD46 molecule): PMID 17699108
- PIM1 (Pim-1 proto-oncogene, serine/threonine kinase): PMID 22273698, 10068671
- PSMB5 (proteasome 20S subunit beta 5): PMID 24627483
- IRF1 (interferon regulatory factor 1): PMID 8647845, 10068671
- TP63 (tumor protein p63): PMID 18198175
- SOCS3 (suppressor of cytokine signaling 3): PMID 11788008, 15184887, 19332118, 20357037, 22179221, 23335796
- NANOG (Nanog homeobox): PMID 21689689
- JAK2 (Janus kinase 2): PMID 17151100, 19783654
- S100A11 (S100 calcium binding protein A11): PMID 24376686
- GAST (gastrin): PMID 20568281, 20949125
- IFNAR1 (interferon alpha and beta receptor subunit 1): PMID 18550668
- IKBKE (inhibitor of nuclear factor kappa B kinase subunit epsilon): PMID 22330135
- CISH (cytokine inducible SH2 containing protein): PMID 14630083
- S1PR1 (sphingosine-1-phosphate receptor 1): PMID 21102457
- PRDM1 (PR/SET domain 1): PMID 1702555, 12953803
- KLF11 (KLF transcription factor 11): PMID 18505768
- NOX5 (NADPH oxidase 5): PMID 22348975
- LEP (leptin): PMID 18242580, 19492417
- FGF2 (fibroblast growth factor 2): PMID 21418908, 23086340, 16540670
- IL10 (interleukin 10): PMID 12817009, 18765795, 10903771, 15034082, 17404037, 18403020, 19124156
- STAT1 (signal transducer and activator of transcription 1): PMID 22693070
- BCL6 (BCL6 transcription repressor): PMID 20228272, 23716595
- OSM (oncostatin M): PMID 10391682
- HSPB1 (heat shock protein family B (small) member 1): PMID 14715258
- ZFP36 (ZFP36 zinc finger CCCH-type): PMID 21606497
- FLT3 (fms related receptor tyrosine kinase 3): PMID 16418395
- NME1 (NME/NM23 nucleoside diphosphate kinase 1): PMID 23583378
- HMOX1 (heme oxygenase 1): PMID 19129475
- STS (steroid sulfatase): PMID 21331591
- CSRP1 (cysteine and glycine rich protein 1): PMID 8621622, 18292576
- FAAH (fatty acid amide hydrolase): PMID 12556536
- CHI3L1 (chitinase 3 like 1): PMID 21953450
- KRT17 (keratin 17): PMID 21796151
- PTGS2 (prostaglandin-endoperoxide synthase 2): PMID 20145033, 21172343
- TGFB1 (transforming growth factor beta 1): PMID 16474852
- IL1RN (interleukin 1 receptor antagonist): PMID 20032313
- CCND3 (cyclin D3): PMID 15184887
- PTEN (phosphatase and tensin homolog): PMID 22055460
- PPARA (peroxisome proliferator activated receptor alpha): PMID 24242046
- HAMP (hepcidin antimicrobial peptide): PMID 18671304, 16835372
- TWIST1 (twist family bHLH transcription factor 1): PMID 17909010, 23623921
- PTPN13 (protein tyrosine phosphatase non-receptor type 13): PMID 24191246

Repressed targets (17):
- CCN2 (cellular communication network factor 2): PMID 21245987
- DDIT3 (DNA damage inducible transcript 3): PMID 23288901
- FGF1 (fibroblast growth factor 1): PMID 14673954
- IFNG (interferon gamma): PMID 18616672
- LGALS3BP (galectin 3 binding protein): PMID 18594176
- LTBP1 (latent transforming growth factor beta binding protein 1): PMID 22814105
- MICA (MHC class I polypeptide-related sequence A): PMID 21257710, 23686482
- MMP9 (matrix metallopeptidase 9): PMID 20067773
- OAS1 (2'-5'-oligoadenylate synthetase 1): PMID 18550668
- PAX3 (paired box 3): PMID 19074888
- PGF (placental growth factor): PMID 23042533
- PTPN6 (protein tyrosine phosphatase non-receptor type 6): PMID 14630083, 16825495, 21792937, 15870198
- TNFRSF10B (TNF receptor superfamily member 10b): PMID 19351839
- TYK2 (tyrosine kinase 2): PMID 18550668
- UCP2 (uncoupling protein 2): PMID 21344490
- USP7 (ubiquitin specific peptidase 7): PMID 22750444
- VDR (vitamin D receptor): PMID 23424038

Targets reported both ways (10):
- MMP7 (matrix metallopeptidase 7): PMID 18411043, 20939893
- IL6 (interleukin 6): PMID 10391682, 18765795, 20930550, 22547075, 22927445, 18616672, 22105366, 22363173
- MYC (MYC proto-oncogene, bHLH transcription factor): PMID 15184887, 17204573, 19259613, 20067773, 22317895, 10464281, 15469392, 18184402, 20654581
- FAS (Fas cell surface death receptor): PMID 15223310, 16651438, 22313388
- MCL1 (MCL1 apoptosis regulator, BCL2 family member): PMID 15184887, 15805299, 16432172, 17880940, 19523441, 22313388, 15469392, 16317687, 18790750, 19595668, 20654581, 22465052
- CCND1 (cyclin D1): PMID 16651438, 19880237, 19926637, 21435102, 22218594, 22313388, 12147685, 15469392, 16384639, 16510571, 18184402, 20332458 and 2 more
- MMP2 (matrix metallopeptidase 2): PMID 17533737, 19284568, 20069389, 16540670
- BCL2L1 (BCL2 like 1): PMID 11369651, 15184887, 15805299, 16651438, 17880940, 20069389, 21435102, 20067773, 15469392, 16384639, 18222423, 18790750 and 3 more
- BCL2 (BCL2 apoptosis regulator): PMID 15184887, 15805299, 18839277, 19926637, 21435102, 22504301, 22313388, 18320073, 20043094, 20446017, 21172343, 21344490 and 1 more
- VEGFA (vascular endothelial growth factor A): PMID 23104276, 11960372, 15735682, 17169602, 17533737, 19284568, 19880237, 21278793, 21418908, 22313388, 12824281, 16540670 and 10 more

Targets, direction not stated (42):
- A2M (alpha-2-macroglobulin): PMID 11466367
- ABCA1 (ATP binding cassette subfamily A member 1): PMID 19783654
- AKT1 (AKT serine/threonine kinase 1): PMID 16007214
- AR (androgen receptor): PMID 23906537
- CCN1 (cellular communication network factor 1): PMID 22401280
- CCND2 (cyclin D2): PMID 12147685
- CDH1 (cadherin 1): PMID 18320073, 22205702
- CDKN1B (cyclin dependent kinase inhibitor 1B): PMID 18320073
- CFLAR (CASP8 and FADD like apoptosis regulator): PMID 18222423
- COPS5 (COP9 signalosome subunit 5): PMID 21689417
- CXCL8 (C-X-C motif chemokine ligand 8): PMID 17726017
- CYP19A1 (cytochrome P450 family 19 subfamily A member 1): PMID 15072557
- DIRAS3 (DIRAS family GTPase 3): PMID 23604529
- EPAS1 (endothelial PAS domain protein 1): PMID 23991099
- FGL1 (fibrinogen like 1): PMID 19304666
- GREB1 (growth regulating estrogen receptor binding 1): PMID 23056300
- HP (haptoglobin): PMID 17645497
- ICAM1 (intercellular adhesion molecule 1): PMID 23690481, 8675499
- IL11 (interleukin 11): PMID 23224145
- IL2RA (interleukin 2 receptor subunit alpha): PMID 10068671, 11368440, 24159173
- LCAT (lecithin-cholesterol acyltransferase): PMID 12032172
- MDC1 (mediator of DNA damage checkpoint 1): PMID 20804538
- MMP1 (matrix metallopeptidase 1): PMID 16205632, 17460772, 21410405
- MMP10 (matrix metallopeptidase 10): PMID 16205632
- MMP14 (matrix metallopeptidase 14): PMID 14673954
- MMP3 (matrix metallopeptidase 3): PMID 17460772, 23967200
- MUC5B (mucin 5B, oligomeric mucus/gel-forming): PMID 15485908
- MYD88 (MYD88 innate immune signal transduction adaptor): PMID 12244150
- NLK (nemo like kinase): PMID 15764709
- NOX1 (NADPH oxidase 1): PMID 19834108
- NOX4 (NADPH oxidase 4): PMID 19834108
- NR2C2 (nuclear receptor subfamily 2 group C member 2): PMID 15764709
- PHB1 (prohibitin 1): PMID 17324931
- POU2F1 (POU class 2 homeobox 1): PMID 23172665
- PROS1 (protein S): PMID 16840717
- ROR1 (ROR family WNT receptor 1): PMID 20686606
- SAA1 (serum amyloid A1): PMID 16236134, 23391827
- STK11 (serine/threonine kinase 11): PMID 24913037
- TP53 (tumor protein p53): PMID 20043094
- TRH (thyrotropin releasing hormone): PMID 11134186
- TWIST2 (twist family bHLH transcription factor 2): PMID 17909010
- VEGFB (vascular endothelial growth factor B): PMID 16899623, 21731766

Transcription factor: STAT3 (signal transducer and activator of transcription 3)
